diacylglyceryl-N,N,N-trimethylhomoserine (18:2(9Z,12Z)/18:1(9Z)) (cpd30273) in ModelSEED biochemistry

Formed in:
- 2 NADH + O2 + 2 H+ + diacylglyceryl-N,N,N-trimethylhomoserine (18:1(9Z)/18:1(9Z)) <=> 2 H2O + 2 NAD + diacylglyceryl-N,N,N-trimethylhomoserine (18:2(9Z,12Z)/18:1(9Z)) (rxn34943)
Consumed in:
- 2 NADH + O2 + 2 H+ + diacylglyceryl-N,N,N-trimethylhomoserine (18:2(9Z,12Z)/18:1(9Z)) <=> 2 H2O + 2 NAD + diacylglyceryl-N,N,N-trimethylhomoserine (18:2(9Z,12Z)/18:2(9Z,12Z)) (rxn34944)
- 2 NADH + O2 + 2 H+ + diacylglyceryl-N,N,N-trimethylhomoserine (18:2(9Z,12Z)/18:1(9Z)) <=> 2 H2O + 2 NAD + diacylglyceryl-N,N,N-trimethylhomoserine (18:3(9Z,12Z,15Z)/18:1(9Z)) (rxn34950)